Organisms with evidence: Drosophila melanogaster
Source: MetaCyc
The source copy stores no step order; order and directions below are inferred from shared metabolites.

Reaction steps:
1. a metarhodopsin Rh1 + a retinoid-binding protein + H2O + H+ => an all-trans-3-hydroxyretinal-[retinoid-binding protein] + an apo-rhodopsin Rh1
   no enzyme is linked to this step in the database
   follows step 5, 6
2. NADPH + H+ + an all-trans-3-hydroxyretinal-[retinoid-binding protein] => an all-trans-3-hydroxyretinol-[retinoid-binding protein] + NADP+ (EC 1.1.1.-)
   enzyme: all-trans-3-hydroxyretinal dehydrogenase [Drosophila melanogaster], encoded by Pdh (Q7KNR7)
3. an all-trans-3-hydroxyretinol-[retinoid-binding protein] => an 11-cis-3-hydroxyretinol-[retinoid-binding protein] (EC 5.3.3.-)
   enzyme: 3-hydroxyretinol isomerase, gene not recorded
4. an 11-cis-3-hydroxyretinol-[retinoid-binding protein] + NADP+ => an 11-cis-3-hydroxyretinal-[retinoid-binding protein] + NADPH + H+ (EC 1.1.1.-)
   enzyme: 11cis-3-hydroxyretinol dehydrogenase [Drosophila melanogaster], encoded by rdhB (Q9VD30)
5. an 11-cis-3-hydroxyretinal-[retinoid-binding protein] + an apo-rhodopsin Rh1 => a retinoid-binding protein + a rhodopsin Rh1 + H2O + H+
   no enzyme is linked to this step in the database
   follows step 1
6. a rhodopsin Rh1 + hν => a metarhodopsin Rh1 (spontaneous)
   follows step 7
7. a metarhodopsin Rh1 + hν => a rhodopsin Rh1 (spontaneous)

Genes (2): Pdh, rdhB

Pathway name: the visual cycle (insects)

Identifier: PWY-7042
Pathway class: Visual Cycles
Expected taxonomic range: Insecta
